# carbamoyl-phosphate:deacetylcephalosporin C carbamoyltransferase
KEGG reaction R05230

## Equation
Deacetylcephalosporin C + Carbamoyl phosphate <=> O-Carbamoyl-deacetylcephalosporin C + Orthophosphate

## Compounds
- Orthophosphate (C00009, H3PO4)
- Carbamoyl phosphate (C00169, CH4NO5P)
- Deacetylcephalosporin C (C03112, C14H19N3O7S)
- O-Carbamoyl-deacetylcephalosporin C (C06568, C15H20N4O8S)

## Substrate-product pairs
- Deacetylcephalosporin C / O-Carbamoyl-deacetylcephalosporin C (RC00041)

## Pathways
- Penicillin and cephalosporin biosynthesis (map00311)
- Metabolic pathways (map01100)
- Biosynthesis of secondary metabolites (map01110)

## Modules
- Cephamycin C biosynthesis, aminoadipate + cycteine + valine => cephamycin C (M00673)

## Enzymes
- 3-hydroxymethylcephem carbamoyltransferase (EC 2.1.3.7)

## Orthologs
- hydroxymethyl cephem carbamoyltransferase (cmcH, K04128)
